Pathway figure: Estragole metabolic pathway in rodents and humans
Paper: From in vitro to in vivo: Integration of the virtual cell based assay with physiologically based kinetic modelling. Alicia Paini, et al. Toxicol In Vitro. 2017 Dec;45:241-248. PMC5742636, Fig. 1
Automatic matches of the figure's words to Mus musculus gene names (unchecked): oh, H2, Hc
